Calcium oxide
KEGG compound C13140
Also called: Lime

[Properties]
* Formula: CaO
* Exact mass: 55.9575
* Mol weight: 56.08

[Comment]
* Same as: D01679

[Cross-references]
* CAS: 1305-78-8
* PubChem: 585204
* NIKKAJI: J43.729H
